Regulated entity: NTRK2
Type: protein
Organism: Homo sapiens
Identifier: Q16620
Protein name: BDNF/NT-3 growth factors receptor

Curated causal relations that act on it:
- BDNF (Neurotrophic factor BDNF precursor form) up-regulates NTRK2 by binding.
  Evidence (PMID 7679912; Homo sapiens): Its interactions with trkb can be distinguished from those of brain-derived neurotrophic factor (bdnf) with trkb
- NTF4 (Neurotrophin-4) up-regulates NTRK2 by binding.
  Evidence (PMID 7679912; Homo sapiens): Its interactions with trkb can be distinguished from those of brain-derived neurotrophic factor (bdnf) with trkb.
- NTRK2 (BDNF/NT-3 growth factors receptor) up-regulates the activity of NTRK2 by phosphorylation at Tyr516 (PVIENPQyFGITNSQ), Tyr702 (FGMSRDVySTDYYRV), Tyr817 (LAKASPVyLDILG).
  Evidence (PMID 10533983; Mus musculus, NIH-3T3 cell): TrkB autophosphorylation occurs on five cytoplasmic tyrosines: Y484, Y670, Y674, Y675, and Y785. Mutagenesis of Y484 inhibits the interaction between Shc and TrkB, and also block the E3DNF-inducible tyrosine phoslphorylation of Shc
  Evidence (PMID 10533983; Mus musculus, NIH-3T3 cell): TrkB autophosphorylation occurs on five cytoplasmic tyrosines: Y484, Y670, Y674, Y675, and Y785. the Y785F mutation abolish the BDNF-inducible tyrosine phosphorylation of PLCy, but receptors containing this mutation are also defective in the ability to induce the tyrosine phosphorylation of the c-cbl proto-oncogene product.
- SRC (Proto-oncogene tyrosine-protein kinase Src) up-regulates the activity of NTRK2 by phosphorylation.
  Evidence (PMID 23115189; Homo sapiens): Indeed, activated Src can directly phosphorylate recombinant TrkB protein in a cell-free system. We found that both exogenous H 2 O 2 and endogenous ROS activate TrkB signaling by a Src family kinase dependent but brain derived neurotrophic factor independent mechanism in cultured rat cortical neurons.
- ANKRD11 (Ankyrin repeat domain-containing protein 11) increases the expression of NTRK2 by transcriptional regulation.
  Evidence (PMID 29274743; Mus musculus, brain): Ankrd11 knockdown decreases the levels of bdnf and Trkb mRNAs. Next, we examine whether ANKRD11 accesses the Trkb promoter in cortical neurons. We performed the chromatin immunoprecipitation assay (ChIP) using an ANKRD11 antibody followed by PCR to amplify the Trkb promoter region. We found that ANKRD11 binds to the Trkb promoter (Fig. 6E). As expected, the level of ANKRD11 binding was decreased in the Ankrd11 knockdown condition.
- ASH1L (Histone-lysine N-methyltransferase ASH1L) increases the expression of NTRK2 by transcriptional regulation.
  Evidence (PMID 35210569; Homo sapiens, neuron): Depletion of ASH1L decreases neurite outgrowth and decreases expression of the gene encoding the neurotrophin receptor TrkB whose signaling pathway is linked to neuronal morphogenesis.
- RORA (Nuclear receptor ROR-alpha) increases the expression of NTRK2 by transcriptional regulation.
  Evidence (PMID 28608249): Some genes which are directly regulated by RORA such as NLGN1 and NTRK2 have been shown to be associated with increased susceptibility to ASD (Correia et al. 2010; Ylisaukko-oja et al. 2005).
- LSM-1231 (chemical) down-regulates the activity of NTRK2 by chemical inhibition.
  Evidence (PMID 22037378; in vitro): Our data set represents the most detailed comprehensive assessment of the reactivity of known and clinical kinase inhibitors across the kinome published to date.   The data also show that for at least 15 of the 27 kinases that are the primary, intended targets for the compounds tested and that are represented in the assay panel, selective inhibitors, as assessed by both absolute selectivity across the kinome and selectivity relative to the primary target, are among the 72 tested here.
- PTPN1 (Tyrosine-protein phosphatase non-receptor type 1) down-regulates the activity of NTRK2 by dephosphorylation at Tyr706 (RDVYSTDyYRVGGHT), Tyr707 (DVYSTDYyRVGGHTM).
  Evidence (PMID 26214522; Homo sapiens, SH-SY5Y cell): Collectively, these data establish a direct enzyme-substrate interaction between PTP1B and phosphorylated Y705/706 (p-Y705/706) TRKB, the critical autophosphorylation sites that mediate BDNF-induced signaling.  Therefore, the data are consistent with a role of PTP1B as an inhibitor of BDNF/TRKB signaling
- PTPN11 (Tyrosine-protein phosphatase non-receptor type 11) down-regulates the activity of NTRK2 by dephosphorylation.
  Evidence (PMID 28947394; Homo sapiens): Conversely, PTPN11 knockdown lead to increased Y 515 phosphorylation of TrkB compared to the scramble control in the neuronal cells. This study established that TrkB activation as demonstrated by receptor phosphorylation at Tyr 515 in the SH-SY5Y cells is negatively regulated by PTPN11 actions.
- NTRK2 (BDNF/NT-3 growth factors receptor) acts, with unknown effect, on NTRK2 by phosphorylation at Tyr706 (RDVYSTDyYRVGGHT), Tyr707 (DVYSTDYyRVGGHTM).
  Evidence (PMID 10533983; Mus musculus, NIH-3T3 cell): TrkB autophosphorylation occurs on five cytoplasmic tyrosines: Y484, Y670, Y674, Y675, and Y785.